Curated chemical-gene interactions, Comparative Toxicogenomics Database
Organism: Mus musculus

Interactions in context:
- LIPG gene mutant form results in decreased abundance of the compound (PMID 24777581)

Compound: cholesterol stearate (MeSH C110341)
